EC 2.4.1.388: glucosylgalactose phosphorylase

Reaction catalysed:
- beta-D-glucosyl-(1->4)-D-galactose + phosphate = D-galactose + alpha-D-glucose 1-phosphate
Other names: 4-O-beta-D-glucosyl-D-galactose phosphorylase
Comments:
- The enzyme from the bacterium Paenibacillus polymyxa belongs to glycoside hydrolase family 94.
- It has a much lower activity with 4-O-beta-D-glucosyl-L-arabinose.
Class: Transferases (EC 2.-.-.-) > Glycosyltransferases (EC 2.4.-.-) > Hexosyltransferases (EC 2.4.1.-)
Rhea reactions: beta-D-glucosyl-(1->4)-D-galactose + phosphate = D-galactose + alpha-D-glucose 1-phosphate (RHEA:70175)
